L-valine,[reduced NADPH---hemoprotein reductase]:oxygen oxidoreductase (N-hydroxylating)
KEGG reaction R10031

[Equation]
L-Valine + Oxygen + [Reduced NADPH---hemoprotein reductase] <=> N-Hydroxy-L-valine + [Oxidized NADPH---hemoprotein reductase] + H2O

[Compounds]
H2O (C00001, H2O)
Oxygen (C00007, O2)
L-Valine (C00183, C5H11NO2)
[Reduced NADPH---hemoprotein reductase] (C03024)
[Oxidized NADPH---hemoprotein reductase] (C03161)
N-Hydroxy-L-valine (C20313, C5H11NO3)

[Substrate-product pairs]
NADPH / NADP+ (RC00001)
L-Valine / N-Hydroxy-L-valine (RC00365)

[Pathways]
Cyanoamino acid metabolism (map00460)
Metabolic pathways (map01100)
Biosynthesis of secondary metabolites (map01110)

[Enzymes]
valine N-monooxygenase (EC 1.14.14.38)
isoleucine N-monooxygenase (EC 1.14.14.39)

[Orthologs]
valine N-monooxygenase (CYP79D1_2, K13401)
isoleucine N-monooxygenase (CYP79D3_4, K14984)

[Comment]
the first step of three-step reaction (see R08663, R10031+R10032+R10033)

[Cross-references]
RHEA: 30494
